# protein-histidine pros-kinase
EC 2.7.13.1
Class: Transferases > Transferring phosphorus-containing groups > Protein-histidine kinases
Systematic name: ATP:protein-L-histidine Npi-phosphotransferase
Also called: ATP:protein-L-histidine N-pros-phosphotransferase; histidine kinase (ambiguous); histidine protein kinase (ambiguous); protein histidine kinase (ambiguous); protein kinase (histidine) (ambiguous); HK2

Reaction:
ATP + protein L-histidine = ADP + protein Npi-phospho-L-histidine

Reactions in KEGG:
ATP + Protein histidine <=> ADP + Protein N(pi)-phospho-L-histidine (R02625)

Substrates:
ATP; protein L-histidine

Products:
ADP; protein Npi-phospho-L-histidine

Comment:
A number of histones can act as acceptor.

History:
EC 2.7.13.1 created 1989 as EC 2.7.3.11, transferred 2005 to EC 2.7.13.1

References:
Fujitaki JM et al. Characterization of chemical and enzymatic acid-labile phosphorylation of histone H4 using phosphorus-31 nuclear magnetic resonance. Biochemistry 20:3658-64 (1981) PMID:7196259
Huebner VD and Matthews HR. Phosphorylation of histidine in proteins by a nuclear extract of Physarum polycephalum plasmodia. J Biol Chem 260:16106-13 (1985) PMID:4066704
